Reactivation of HIV-1 transcriptional latency
HIV-1 transcription and latency: an update. Carine Van Lint, et al. Retrovirology. 2013;10:67-67. PMC3699421, F2

Reactivation of HIV-1 transcriptional latency. During latency, nuc-1 blocks transcriptional initiation and/or elongation, Tat is absent and only short mRNAs corresponding to TAR are produced. Nuc-1 is maintained hypoacethylated by HDACs recruited to the 5’LTR via several transcription factor (YY1, CTIP-2, p50-p50 homodimer, CBF-1). The corepressor CTIP-2 interacts with the Sp1 transcription factor at three sites in the HIV-1 5’ LTR and recruits HDACs and the HMT Suv39h1, which trimethylates H3K9 leading to the recruitment of HP1. Other histone methylation repressive marks such as H3K9Me2 or H3K27Me3 catalyzed by the HMT G9a and EZH2, respectively, are also implicated in HIV-1 latency. In addition, during latency, the HIV-1 promoter is hypermethylated at two CpG islands surrounding the HIV-1 transcriptional start site. The dotted arrows indicate that DNMTs are most likely recruited to the HIV-1 promoter but this recruitment has not been demonstrated so far. In latent conditions, the active form of NF-kappaB (p50-p65 heterodimers) is sequestered in the cytoplasm by the inhibitor of nuclear factor kappaB (IκB), while NF-kappaB p50-p50 homodimers occupies the kappaB sites at the viral LTR region. The kappaB sites can also be occupied by CBF-1 and by STAT5Δ/p50 heterodimer in monocytic cells. The phosphorylated form of NFAT is also in the cytoplasm in latency conditions. Moreover, in resting CD4+ T cells, P-TEFb, composed of CDK9 and human cyclin T1, is sequestered in an inactive form by the HEXIM-1/7SK snRNA regulatory complex. In this context, several compounds have been proposed for trasncriptionalreactiation of HIV-1 including HDACIs (SAHA, VPA) to target the hypoacetylated state of nuc-1, HMTIs (chaetocin, BIX-01294, DZNEP) to target HMTs, DNMTIs (5-Aza-CdR) to target 5’LTR DNA methylation, PKC or Akt agonists (sprostratin, bryostatin) to activate the NF-kappaB signaling pathway, cytokines (IL-2, IL-7, GM-CSF) to activate STAT5 and inducers of P-TEFb release (HMBA, JQ1).

Text mining of the figure suggests these Homo sapiens genes: EZH2, SUV39H1, HEXIM1
